Regulator: SRGAP3
Type: protein
Organism: Homo sapiens
Identifier: O43295
Protein name: SLIT-ROBO Rho GTPase-activating protein 3

Targets:
SRGAP3 down-regulates RAC1 (indirect). PMID 12447388
SRGAP3 down-regulates RAC2 (indirect). PMID 12447388
SRGAP3 down-regulates RAC3 (indirect). PMID 12447388
SRGAP3 up-regulates WASF1 by binding. PMID 12447388
SRGAP3 down-regulates the activity of RAC1 as a GTPase-activating protein. PMID 32203420